Organism: Arabidopsis thaliana (Mouse-ear cress)

Member: E3 ubiquitin-protein ligase PRT1, gene PRT1 (At3g24800), UniProt Q8LBL5, EC 2.3.2.27
  S-ubiquitinyl-[E2 ubiquitin-conjugating enzyme]-L-cysteine + [acceptor protein]-L-lysine = [E2 ubiquitin-conjugating enzyme]-L-cysteine + N(6)-ubiquitinyl-[acceptor protein]-L-lysine.
  Location: Cytoplasm
  Function: E3 ubiquitin-protein ligase that mediates ubiquitination and subsequent proteasomal degradation of target proteins. Functions in the N-end rule pathway of protein degradation, where it specifically recognizes and ubiquitinates proteins with a N-terminal bulky aromatic amino acid (Phe). Does not act on aliphatic hydrophobic and basic N-terminal residues (Arg or Leu) containing proteins.
  Evidence for the pathway: curator inference
Member: E3 ubiquitin-protein ligase PRT6, gene PRT6 (At5g02310/At5g02300), UniProt F4KCC2, EC 2.3.2.27
  S-ubiquitinyl-[E2 ubiquitin-conjugating enzyme]-L-cysteine + [acceptor protein]-L-lysine = [E2 ubiquitin-conjugating enzyme]-L-cysteine + N(6)-ubiquitinyl-[acceptor protein]-L-lysine.
  Evidence for the pathway: curator inference
Member: Probable ubiquitin conjugation factor E4, gene PUB1 (At5g15400), UniProt Q9LF41, EC 2.3.2.27
  S-ubiquitinyl-[E2 ubiquitin-conjugating enzyme]-L-cysteine + [acceptor protein]-L-lysine = [E2 ubiquitin-conjugating enzyme]-L-cysteine + N(6)-ubiquitinyl-[acceptor protein]-L-lysine.
  Location: Cytoplasm. Nucleus
  Evidence for the pathway: by similarity
Member: U-box domain-containing protein 10, gene PUB10 (At1g71020), UniProt Q9C9A6, EC 2.3.2.27
  S-ubiquitinyl-[E2 ubiquitin-conjugating enzyme]-L-cysteine + [acceptor protein]-L-lysine = [E2 ubiquitin-conjugating enzyme]-L-cysteine + N(6)-ubiquitinyl-[acceptor protein]-L-lysine.
  Function: Functions as an E3 ubiquitin ligase.
Member: U-box domain-containing protein 11, gene PUB11 (At1g23030), UniProt Q8GUG9, EC 2.3.2.27
  S-ubiquitinyl-[E2 ubiquitin-conjugating enzyme]-L-cysteine + [acceptor protein]-L-lysine = [E2 ubiquitin-conjugating enzyme]-L-cysteine + N(6)-ubiquitinyl-[acceptor protein]-L-lysine.
  Function: Functions as an E3 ubiquitin ligase.
Member: U-box domain-containing protein 12, gene PUB12 (At2g28830), UniProt Q9ZV31, EC 2.3.2.27
  S-ubiquitinyl-[E2 ubiquitin-conjugating enzyme]-L-cysteine + [acceptor protein]-L-lysine = [E2 ubiquitin-conjugating enzyme]-L-cysteine + N(6)-ubiquitinyl-[acceptor protein]-L-lysine.
Member: U-box domain-containing protein 13, gene PUB13 (At3g46510), UniProt Q9SNC6, EC 2.3.2.27
  S-ubiquitinyl-[E2 ubiquitin-conjugating enzyme]-L-cysteine + [acceptor protein]-L-lysine = [E2 ubiquitin-conjugating enzyme]-L-cysteine + N(6)-ubiquitinyl-[acceptor protein]-L-lysine.
  Location: Nucleus. Cytoplasm
Member: U-box domain-containing protein 14, gene PUB14 (At3g54850), UniProt Q8VZ40, EC 2.3.2.27
  S-ubiquitinyl-[E2 ubiquitin-conjugating enzyme]-L-cysteine + [acceptor protein]-L-lysine = [E2 ubiquitin-conjugating enzyme]-L-cysteine + N(6)-ubiquitinyl-[acceptor protein]-L-lysine.
Member: U-box domain-containing protein 15, gene PUB15 (At5g42340), UniProt Q681N2, EC 2.3.2.27
  S-ubiquitinyl-[E2 ubiquitin-conjugating enzyme]-L-cysteine + [acceptor protein]-L-lysine = [E2 ubiquitin-conjugating enzyme]-L-cysteine + N(6)-ubiquitinyl-[acceptor protein]-L-lysine.
Member: U-box domain-containing protein 16, gene PUB16 (At5g01830), UniProt Q9LZW3, EC 2.3.2.27
  S-ubiquitinyl-[E2 ubiquitin-conjugating enzyme]-L-cysteine + [acceptor protein]-L-lysine = [E2 ubiquitin-conjugating enzyme]-L-cysteine + N(6)-ubiquitinyl-[acceptor protein]-L-lysine.
Member: U-box domain-containing protein 17, gene PUB17 (At1g29340), UniProt Q9C7R6, EC 2.3.2.27
  S-ubiquitinyl-[E2 ubiquitin-conjugating enzyme]-L-cysteine + [acceptor protein]-L-lysine = [E2 ubiquitin-conjugating enzyme]-L-cysteine + N(6)-ubiquitinyl-[acceptor protein]-L-lysine.
  Function: Functions as an E3 ubiquitin ligase.
Member: U-box domain-containing protein 18, gene PUB18 (At1g10560), UniProt Q9XIJ5, EC 2.3.2.27
  S-ubiquitinyl-[E2 ubiquitin-conjugating enzyme]-L-cysteine + [acceptor protein]-L-lysine = [E2 ubiquitin-conjugating enzyme]-L-cysteine + N(6)-ubiquitinyl-[acceptor protein]-L-lysine. PMID:27956469
  Location: Endomembrane system
  Evidence for the pathway: experimental (PMID:27956469)
Member: U-box domain-containing protein 19, gene PUB19 (At1g60190), UniProt O80742, EC 2.3.2.27
  S-ubiquitinyl-[E2 ubiquitin-conjugating enzyme]-L-cysteine + [acceptor protein]-L-lysine = [E2 ubiquitin-conjugating enzyme]-L-cysteine + N(6)-ubiquitinyl-[acceptor protein]-L-lysine.
Member: U-box domain-containing protein 2, gene PUB2 (At5g67340), UniProt Q5XEZ8, EC 2.3.2.27
  S-ubiquitinyl-[E2 ubiquitin-conjugating enzyme]-L-cysteine + [acceptor protein]-L-lysine = [E2 ubiquitin-conjugating enzyme]-L-cysteine + N(6)-ubiquitinyl-[acceptor protein]-L-lysine.
Member: U-box domain-containing protein 20, gene PUB20 (At1g66160), UniProt Q9C8D1, EC 2.3.2.27
  S-ubiquitinyl-[E2 ubiquitin-conjugating enzyme]-L-cysteine + [acceptor protein]-L-lysine = [E2 ubiquitin-conjugating enzyme]-L-cysteine + N(6)-ubiquitinyl-[acceptor protein]-L-lysine.
  Function: Functions as an E3 ubiquitin ligase.
Member: U-box domain-containing protein 21, gene PUB21 (At5g37490), UniProt Q5PNY6, EC 2.3.2.27
  S-ubiquitinyl-[E2 ubiquitin-conjugating enzyme]-L-cysteine + [acceptor protein]-L-lysine = [E2 ubiquitin-conjugating enzyme]-L-cysteine + N(6)-ubiquitinyl-[acceptor protein]-L-lysine.
Member: E3 ubiquitin-protein ligase PUB22, gene PUB22 (At3g52450), UniProt Q9SVC6, EC 2.3.2.27
  S-ubiquitinyl-[E2 ubiquitin-conjugating enzyme]-L-cysteine + [acceptor protein]-L-lysine = [E2 ubiquitin-conjugating enzyme]-L-cysteine + N(6)-ubiquitinyl-[acceptor protein]-L-lysine. PMID:18664614, PMID:18771922, PMID:23170036
  Location: Cytoplasm
  Evidence for the pathway: experimental (PMID:18664614, PMID:18771922, PMID:23170036)
Member: E3 ubiquitin-protein ligase PUB23, gene PUB23 (At2g35930), UniProt Q84TG3, EC 2.3.2.27
  S-ubiquitinyl-[E2 ubiquitin-conjugating enzyme]-L-cysteine + [acceptor protein]-L-lysine = [E2 ubiquitin-conjugating enzyme]-L-cysteine + N(6)-ubiquitinyl-[acceptor protein]-L-lysine.
  Location: Cytoplasm
  Function: E3 ubiquitin-protein ligase that negatively regulates water stress response. May control in coordination with PUB23 a drought signaling pathway by ubiquitinating cytosolic RPN12a. Acts as a negative regulator of the immunity triggered by the pathogen-associated molecular patterns (PAMPs), in association with PUB22 and PUB24.
Member: E3 ubiquitin-protein ligase PUB24, gene PUB24 (At3g11840), UniProt Q9SF15, EC 2.3.2.27
  S-ubiquitinyl-[E2 ubiquitin-conjugating enzyme]-L-cysteine + [acceptor protein]-L-lysine = [E2 ubiquitin-conjugating enzyme]-L-cysteine + N(6)-ubiquitinyl-[acceptor protein]-L-lysine.
  Function: E3 ubiquitin-protein ligase that acts as a negative regulator of the immunity triggered by the pathogen-associated molecular patterns (PAMPs), in association with PUB22 and PUB23.
Member: U-box domain-containing protein 25, gene PUB25 (At3g19380), UniProt Q9LT79, EC 2.3.2.27
  S-ubiquitinyl-[E2 ubiquitin-conjugating enzyme]-L-cysteine + [acceptor protein]-L-lysine = [E2 ubiquitin-conjugating enzyme]-L-cysteine + N(6)-ubiquitinyl-[acceptor protein]-L-lysine.
  Function: Functions as an E3 ubiquitin ligase.
Member: U-box domain-containing protein 26, gene PUB26 (At1g49780), UniProt Q9FXA4, EC 2.3.2.27
  S-ubiquitinyl-[E2 ubiquitin-conjugating enzyme]-L-cysteine + [acceptor protein]-L-lysine = [E2 ubiquitin-conjugating enzyme]-L-cysteine + N(6)-ubiquitinyl-[acceptor protein]-L-lysine.
Member: U-box domain-containing protein 27, gene PUB27 (At5g64660), UniProt Q9FLF4, EC 2.3.2.27
  S-ubiquitinyl-[E2 ubiquitin-conjugating enzyme]-L-cysteine + [acceptor protein]-L-lysine = [E2 ubiquitin-conjugating enzyme]-L-cysteine + N(6)-ubiquitinyl-[acceptor protein]-L-lysine.
  Function: Functions as an E3 ubiquitin ligase.
Member: U-box domain-containing protein 28, gene PUB28 (At5g09800), UniProt Q9LXE3, EC 2.3.2.27
  S-ubiquitinyl-[E2 ubiquitin-conjugating enzyme]-L-cysteine + [acceptor protein]-L-lysine = [E2 ubiquitin-conjugating enzyme]-L-cysteine + N(6)-ubiquitinyl-[acceptor protein]-L-lysine.
  Function: Functions as an E3 ubiquitin ligase.
Member: U-box domain-containing protein 29, gene PUB29 (At3g18710), UniProt Q9LSA6, EC 2.3.2.27
  S-ubiquitinyl-[E2 ubiquitin-conjugating enzyme]-L-cysteine + [acceptor protein]-L-lysine = [E2 ubiquitin-conjugating enzyme]-L-cysteine + N(6)-ubiquitinyl-[acceptor protein]-L-lysine.
Member: U-box domain-containing protein 3, gene PUB3 (At3g54790), UniProt Q8GWV5, EC 2.3.2.27
  S-ubiquitinyl-[E2 ubiquitin-conjugating enzyme]-L-cysteine + [acceptor protein]-L-lysine = [E2 ubiquitin-conjugating enzyme]-L-cysteine + N(6)-ubiquitinyl-[acceptor protein]-L-lysine.
Member: U-box domain-containing protein 30, gene PUB30 (At3g49810), UniProt Q058P4, EC 2.3.2.27
  S-ubiquitinyl-[E2 ubiquitin-conjugating enzyme]-L-cysteine + [acceptor protein]-L-lysine = [E2 ubiquitin-conjugating enzyme]-L-cysteine + N(6)-ubiquitinyl-[acceptor protein]-L-lysine.
Member: U-box domain-containing protein 31, gene PUB31 (At5g65920), UniProt Q9FHN9, EC 2.3.2.27
  S-ubiquitinyl-[E2 ubiquitin-conjugating enzyme]-L-cysteine + [acceptor protein]-L-lysine = [E2 ubiquitin-conjugating enzyme]-L-cysteine + N(6)-ubiquitinyl-[acceptor protein]-L-lysine.
Member: U-box domain-containing protein 32, gene PUB32 (At3g49060), UniProt Q94A51, EC 2.3.2.27
  S-ubiquitinyl-[E2 ubiquitin-conjugating enzyme]-L-cysteine + [acceptor protein]-L-lysine = [E2 ubiquitin-conjugating enzyme]-L-cysteine + N(6)-ubiquitinyl-[acceptor protein]-L-lysine.
  Function: Functions as an E3 ubiquitin ligase.
Member: U-box domain-containing protein 33, gene PUB33 (At2g45910), UniProt Q8GUH1, EC 2.3.2.27, 2.7.11.-
  L-seryl-[protein] + ATP = O-phospho-L-seryl-[protein] + ADP + H(+) [RHEA:17989]
  L-threonyl-[protein] + ATP = O-phospho-L-threonyl-[protein] + ADP + H(+) [RHEA:46608]
  S-ubiquitinyl-[E2 ubiquitin-conjugating enzyme]-L-cysteine + [acceptor protein]-L-lysine = [E2 ubiquitin-conjugating enzyme]-L-cysteine + N(6)-ubiquitinyl-[acceptor protein]-L-lysine.
Member: U-box domain-containing protein 34, gene PUB34 (At2g19410), UniProt Q8S8S7, EC 2.3.2.27, 2.7.11.-
  L-seryl-[protein] + ATP = O-phospho-L-seryl-[protein] + ADP + H(+) [RHEA:17989]
  L-threonyl-[protein] + ATP = O-phospho-L-threonyl-[protein] + ADP + H(+) [RHEA:46608]
  S-ubiquitinyl-[E2 ubiquitin-conjugating enzyme]-L-cysteine + [acceptor protein]-L-lysine = [E2 ubiquitin-conjugating enzyme]-L-cysteine + N(6)-ubiquitinyl-[acceptor protein]-L-lysine.
  Function: Functions as an E3 ubiquitin ligase.
Member: U-box domain-containing protein 35, gene PUB35 (At4g25160), UniProt Q9SW11, EC 2.3.2.27, 2.7.11.-
  L-seryl-[protein] + ATP = O-phospho-L-seryl-[protein] + ADP + H(+) [RHEA:17989]
  L-threonyl-[protein] + ATP = O-phospho-L-threonyl-[protein] + ADP + H(+) [RHEA:46608]
  S-ubiquitinyl-[E2 ubiquitin-conjugating enzyme]-L-cysteine + [acceptor protein]-L-lysine = [E2 ubiquitin-conjugating enzyme]-L-cysteine + N(6)-ubiquitinyl-[acceptor protein]-L-lysine.
  Function: Functions as an E3 ubiquitin ligase.
Member: U-box domain-containing protein 36, gene PUB36 (At3g61390), UniProt Q8GZ84, EC 2.3.2.27
  S-ubiquitinyl-[E2 ubiquitin-conjugating enzyme]-L-cysteine + [acceptor protein]-L-lysine = [E2 ubiquitin-conjugating enzyme]-L-cysteine + N(6)-ubiquitinyl-[acceptor protein]-L-lysine.
  Function: Functions as an E3 ubiquitin ligase.
Member: U-box domain-containing protein 37, gene PUB37 (At2g45920), UniProt Q683D5, EC 2.3.2.27
  S-ubiquitinyl-[E2 ubiquitin-conjugating enzyme]-L-cysteine + [acceptor protein]-L-lysine = [E2 ubiquitin-conjugating enzyme]-L-cysteine + N(6)-ubiquitinyl-[acceptor protein]-L-lysine.
Member: U-box domain-containing protein 38, gene PUB38 (At5g65200), UniProt Q9FJP6, EC 2.3.2.27
  S-ubiquitinyl-[E2 ubiquitin-conjugating enzyme]-L-cysteine + [acceptor protein]-L-lysine = [E2 ubiquitin-conjugating enzyme]-L-cysteine + N(6)-ubiquitinyl-[acceptor protein]-L-lysine.
  Function: Functions as an E3 ubiquitin ligase.
Member: U-box domain-containing protein 39, gene PUB39 (At3g47820), UniProt Q9STT1, EC 2.3.2.27
  S-ubiquitinyl-[E2 ubiquitin-conjugating enzyme]-L-cysteine + [acceptor protein]-L-lysine = [E2 ubiquitin-conjugating enzyme]-L-cysteine + N(6)-ubiquitinyl-[acceptor protein]-L-lysine.
Member: U-box domain-containing protein 4, gene PUB4 (At2g23140), UniProt O22193, EC 2.3.2.27
  S-ubiquitinyl-[E2 ubiquitin-conjugating enzyme]-L-cysteine + [acceptor protein]-L-lysine = [E2 ubiquitin-conjugating enzyme]-L-cysteine + N(6)-ubiquitinyl-[acceptor protein]-L-lysine.
Member: U-box domain-containing protein 40, gene PUB40 (At5g40140), UniProt Q9FL17, EC 2.3.2.27
  S-ubiquitinyl-[E2 ubiquitin-conjugating enzyme]-L-cysteine + [acceptor protein]-L-lysine = [E2 ubiquitin-conjugating enzyme]-L-cysteine + N(6)-ubiquitinyl-[acceptor protein]-L-lysine.
Member: U-box domain-containing protein 41, gene PUB41 (At5g62560), UniProt Q0WUF6, EC 2.3.2.27
  S-ubiquitinyl-[E2 ubiquitin-conjugating enzyme]-L-cysteine + [acceptor protein]-L-lysine = [E2 ubiquitin-conjugating enzyme]-L-cysteine + N(6)-ubiquitinyl-[acceptor protein]-L-lysine.
  Function: Functions as an E3 ubiquitin ligase.
Member: Putative U-box domain-containing protein 42, gene PUB42 (At1g68940), UniProt Q9CAA7, EC 2.3.2.27
  S-ubiquitinyl-[E2 ubiquitin-conjugating enzyme]-L-cysteine + [acceptor protein]-L-lysine = [E2 ubiquitin-conjugating enzyme]-L-cysteine + N(6)-ubiquitinyl-[acceptor protein]-L-lysine.
Member: U-box domain-containing protein 43, gene PUB43 (At1g76390), UniProt Q9SFX2, EC 2.3.2.27
  S-ubiquitinyl-[E2 ubiquitin-conjugating enzyme]-L-cysteine + [acceptor protein]-L-lysine = [E2 ubiquitin-conjugating enzyme]-L-cysteine + N(6)-ubiquitinyl-[acceptor protein]-L-lysine.
  Function: Functions as an E3 ubiquitin ligase.
Member: U-box domain-containing protein 44, gene PUB44 (At1g20780), UniProt Q9LM76, EC 2.3.2.27
  S-ubiquitinyl-[E2 ubiquitin-conjugating enzyme]-L-cysteine + [acceptor protein]-L-lysine = [E2 ubiquitin-conjugating enzyme]-L-cysteine + N(6)-ubiquitinyl-[acceptor protein]-L-lysine.
Member: U-box domain-containing protein 45, gene PUB45 (At1g27910), UniProt Q9C7G1, EC 2.3.2.27
  S-ubiquitinyl-[E2 ubiquitin-conjugating enzyme]-L-cysteine + [acceptor protein]-L-lysine = [E2 ubiquitin-conjugating enzyme]-L-cysteine + N(6)-ubiquitinyl-[acceptor protein]-L-lysine.
Member: Putative U-box domain-containing protein 46, gene PUB46 (At5g18320), UniProt Q3E9F7, EC 2.3.2.27
  S-ubiquitinyl-[E2 ubiquitin-conjugating enzyme]-L-cysteine + [acceptor protein]-L-lysine = [E2 ubiquitin-conjugating enzyme]-L-cysteine + N(6)-ubiquitinyl-[acceptor protein]-L-lysine.
Member: Putative U-box domain-containing protein 47, gene PUB47 (At5g18330), UniProt Q3E9F6, EC 2.3.2.27
  S-ubiquitinyl-[E2 ubiquitin-conjugating enzyme]-L-cysteine + [acceptor protein]-L-lysine = [E2 ubiquitin-conjugating enzyme]-L-cysteine + N(6)-ubiquitinyl-[acceptor protein]-L-lysine.
Member: U-box domain-containing protein 48, gene PUB48 (At5g18340), UniProt Q3E9F5, EC 2.3.2.27
  S-ubiquitinyl-[E2 ubiquitin-conjugating enzyme]-L-cysteine + [acceptor protein]-L-lysine = [E2 ubiquitin-conjugating enzyme]-L-cysteine + N(6)-ubiquitinyl-[acceptor protein]-L-lysine.
Member: U-box domain-containing protein 5, gene PUB5 (At4g36550), UniProt O23225, EC 2.3.2.27
  S-ubiquitinyl-[E2 ubiquitin-conjugating enzyme]-L-cysteine + [acceptor protein]-L-lysine = [E2 ubiquitin-conjugating enzyme]-L-cysteine + N(6)-ubiquitinyl-[acceptor protein]-L-lysine.
  Function: Functions as an E3 ubiquitin ligase.
Member: Putative U-box domain-containing protein 50, gene PUB50 (At5g65500), UniProt Q9FGD7, EC 2.3.2.27
  S-ubiquitinyl-[E2 ubiquitin-conjugating enzyme]-L-cysteine + [acceptor protein]-L-lysine = [E2 ubiquitin-conjugating enzyme]-L-cysteine + N(6)-ubiquitinyl-[acceptor protein]-L-lysine.
  Function: Functions as an E3 ubiquitin ligase.
Member: U-box domain-containing protein 51, gene PUB51 (At5g61560), UniProt Q9FKG5, EC 2.3.2.27, 2.7.11.-
  L-seryl-[protein] + ATP = O-phospho-L-seryl-[protein] + ADP + H(+) [RHEA:17989]
  L-threonyl-[protein] + ATP = O-phospho-L-threonyl-[protein] + ADP + H(+) [RHEA:46608]
  S-ubiquitinyl-[E2 ubiquitin-conjugating enzyme]-L-cysteine + [acceptor protein]-L-lysine = [E2 ubiquitin-conjugating enzyme]-L-cysteine + N(6)-ubiquitinyl-[acceptor protein]-L-lysine.
Member: U-box domain-containing protein 52, gene PUB52 (At5g61550), UniProt Q9FKG6, EC 2.3.2.27, 2.7.11.-
  L-seryl-[protein] + ATP = O-phospho-L-seryl-[protein] + ADP + H(+) [RHEA:17989]
  L-threonyl-[protein] + ATP = O-phospho-L-threonyl-[protein] + ADP + H(+) [RHEA:46608]
  S-ubiquitinyl-[E2 ubiquitin-conjugating enzyme]-L-cysteine + [acceptor protein]-L-lysine = [E2 ubiquitin-conjugating enzyme]-L-cysteine + N(6)-ubiquitinyl-[acceptor protein]-L-lysine.
Member: Putative U-box domain-containing protein 53, gene PUB53 (At5g51270), UniProt Q9LU47, EC 2.3.2.27, 2.7.11.-
  L-seryl-[protein] + ATP = O-phospho-L-seryl-[protein] + ADP + H(+) [RHEA:17989]
  L-threonyl-[protein] + ATP = O-phospho-L-threonyl-[protein] + ADP + H(+) [RHEA:46608]
  S-ubiquitinyl-[E2 ubiquitin-conjugating enzyme]-L-cysteine + [acceptor protein]-L-lysine = [E2 ubiquitin-conjugating enzyme]-L-cysteine + N(6)-ubiquitinyl-[acceptor protein]-L-lysine.
Member: U-box domain-containing protein 54, gene PUB54 (At1g01680), UniProt Q9LQ92, EC 2.3.2.27
  S-ubiquitinyl-[E2 ubiquitin-conjugating enzyme]-L-cysteine + [acceptor protein]-L-lysine = [E2 ubiquitin-conjugating enzyme]-L-cysteine + N(6)-ubiquitinyl-[acceptor protein]-L-lysine.
  Function: Functions as an E3 ubiquitin ligase.
Member: Putative U-box domain-containing protein 55, gene PUB55 (At1g01660), UniProt P0C6E7, EC 2.3.2.27
  S-ubiquitinyl-[E2 ubiquitin-conjugating enzyme]-L-cysteine + [acceptor protein]-L-lysine = [E2 ubiquitin-conjugating enzyme]-L-cysteine + N(6)-ubiquitinyl-[acceptor protein]-L-lysine.
Member: U-box domain-containing protein 56, gene PUB56 (At1g01670), UniProt Q8GXQ7, EC 2.3.2.27
  S-ubiquitinyl-[E2 ubiquitin-conjugating enzyme]-L-cysteine + [acceptor protein]-L-lysine = [E2 ubiquitin-conjugating enzyme]-L-cysteine + N(6)-ubiquitinyl-[acceptor protein]-L-lysine.
  Function: Functions as an E3 ubiquitin ligase.
Member: U-box domain-containing protein 57, gene PUB57 (At1g56030), UniProt Q9SGT1, EC 2.3.2.27
  S-ubiquitinyl-[E2 ubiquitin-conjugating enzyme]-L-cysteine + [acceptor protein]-L-lysine = [E2 ubiquitin-conjugating enzyme]-L-cysteine + N(6)-ubiquitinyl-[acceptor protein]-L-lysine.
  Function: Functions as an E3 ubiquitin ligase.
Member: Putative U-box domain-containing protein 58, gene PUB58 (At1g56040), UniProt Q9SGT2, EC 2.3.2.27
  S-ubiquitinyl-[E2 ubiquitin-conjugating enzyme]-L-cysteine + [acceptor protein]-L-lysine = [E2 ubiquitin-conjugating enzyme]-L-cysteine + N(6)-ubiquitinyl-[acceptor protein]-L-lysine.
  Function: Functions as an E3 ubiquitin ligase.
Member: U-box domain-containing protein 6, gene PUB6 (At1g24330), UniProt O48700, EC 2.3.2.27
  S-ubiquitinyl-[E2 ubiquitin-conjugating enzyme]-L-cysteine + [acceptor protein]-L-lysine = [E2 ubiquitin-conjugating enzyme]-L-cysteine + N(6)-ubiquitinyl-[acceptor protein]-L-lysine.
Member: U-box domain-containing protein 62, gene PUB62 (At5g05230), UniProt Q6DBN5, EC 2.3.2.27
  S-ubiquitinyl-[E2 ubiquitin-conjugating enzyme]-L-cysteine + [acceptor protein]-L-lysine = [E2 ubiquitin-conjugating enzyme]-L-cysteine + N(6)-ubiquitinyl-[acceptor protein]-L-lysine.
Member: U-box domain-containing protein 63, gene PUB63 (At2g40640), UniProt Q58FY4, EC 2.3.2.27
  S-ubiquitinyl-[E2 ubiquitin-conjugating enzyme]-L-cysteine + [acceptor protein]-L-lysine = [E2 ubiquitin-conjugating enzyme]-L-cysteine + N(6)-ubiquitinyl-[acceptor protein]-L-lysine.
  Function: Functions as an E3 ubiquitin ligase.
Member: U-box domain-containing protein 7, gene PUB7 (At1g67530), UniProt Q9CAG5, EC 2.3.2.27
  S-ubiquitinyl-[E2 ubiquitin-conjugating enzyme]-L-cysteine + [acceptor protein]-L-lysine = [E2 ubiquitin-conjugating enzyme]-L-cysteine + N(6)-ubiquitinyl-[acceptor protein]-L-lysine.
  Function: Functions as an E3 ubiquitin ligase.
Member: U-box domain-containing protein 8, gene PUB8 (At4g21350), UniProt O81902, EC 2.3.2.27
  S-ubiquitinyl-[E2 ubiquitin-conjugating enzyme]-L-cysteine + [acceptor protein]-L-lysine = [E2 ubiquitin-conjugating enzyme]-L-cysteine + N(6)-ubiquitinyl-[acceptor protein]-L-lysine.
Member: U-box domain-containing protein 9, gene PUB9 (At3g07360), UniProt Q9SRT0, EC 2.3.2.27
  S-ubiquitinyl-[E2 ubiquitin-conjugating enzyme]-L-cysteine + [acceptor protein]-L-lysine = [E2 ubiquitin-conjugating enzyme]-L-cysteine + N(6)-ubiquitinyl-[acceptor protein]-L-lysine.
  Location: Nucleus. Cell membrane
Member: RING-box protein 1a, gene RBX1A (At5g20570), UniProt Q940X7
  Location: Cytoplasm. Nucleus
  Function: Component of the SCF (SKP1-CUL1-F-box protein) E3 ubiquitin ligase complex, which mediates the ubiquitination and subsequent proteasomal degradation of target proteins. The SCF complex plays a crucial role in regulating response to auxin and is essential for growth and development. Through the RING-type zinc finger, seems to recruit the E2 ubiquitination enzyme, to the complex and brings it into close proximity to the substrate. Promotes the neddylation of CUL1.
Member: RING-box protein 1b, gene RBX1B (At3g42830), UniProt Q9M2B0
  Location: Cytoplasm. Nucleus
  Function: Component of the SCF (SKP1-CUL1-F-box protein) E3 ubiquitin ligase complex, which mediates the ubiquitination and subsequent proteasomal degradation of target proteins. The SCF complex plays a crucial role in regulating response to auxin and is essential for growth and development. Through the RING-type zinc finger, seems to recruit the E2 ubiquitination enzyme, to the complex and brings it into close proximity to the substrate (By similarity).
Member: E3 ubiquitin-protein ligase RDUF1, gene RDUF1 (At3g46620), UniProt Q9SNB6, EC 2.3.2.27
  S-ubiquitinyl-[E2 ubiquitin-conjugating enzyme]-L-cysteine + [acceptor protein]-L-lysine = [E2 ubiquitin-conjugating enzyme]-L-cysteine + N(6)-ubiquitinyl-[acceptor protein]-L-lysine.
  Location: Cytoplasm, cytosol. Nucleus
  Function: E3 ubiquitin-protein ligase involved in the positive regulation of abscisic acid-dependent drought stress responses (PubMed:22405823). Involved in the positive regulation of responses to salt and osmotic stresses during seed germination and early seedling development (PubMed:23951086). Possesses E3 ubiquitin ligase activity in vitro (PubMed:22405823, PubMed:23951086).
  Evidence for the pathway: curator inference
Member: Probable E3 ubiquitin-protein ligase BAH1-like, gene RF178 (At2g38920), UniProt Q8GW10, EC 2.3.2.27
  S-ubiquitinyl-[E2 ubiquitin-conjugating enzyme]-L-cysteine + [acceptor protein]-L-lysine = [E2 ubiquitin-conjugating enzyme]-L-cysteine + N(6)-ubiquitinyl-[acceptor protein]-L-lysine.
Member: Putative E3 ubiquitin-protein ligase RF298, gene RF298 (At4g03000), UniProt Q0WPJ7, EC 2.3.2.27
  S-ubiquitinyl-[E2 ubiquitin-conjugating enzyme]-L-cysteine + [acceptor protein]-L-lysine = [E2 ubiquitin-conjugating enzyme]-L-cysteine + N(6)-ubiquitinyl-[acceptor protein]-L-lysine.
Member: Putative E3 ubiquitin-protein ligase RF4, gene RF4 (At1g03365), UniProt Q9ZVT8, EC 2.3.2.27
  S-ubiquitinyl-[E2 ubiquitin-conjugating enzyme]-L-cysteine + [acceptor protein]-L-lysine = [E2 ubiquitin-conjugating enzyme]-L-cysteine + N(6)-ubiquitinyl-[acceptor protein]-L-lysine.
Member: E3 ubiquitin-protein ligase RFI2, gene RFI2 (At2g47700), UniProt O82239, EC 2.3.2.27
  S-ubiquitinyl-[E2 ubiquitin-conjugating enzyme]-L-cysteine + [acceptor protein]-L-lysine = [E2 ubiquitin-conjugating enzyme]-L-cysteine + N(6)-ubiquitinyl-[acceptor protein]-L-lysine. PMID:15644464
  Location: Nucleus
  Function: Mediates phytochrome (phyA and phyB)-controlled seedling deetiolation responses such as hypocotyl elongation in response to red and far-red light (PubMed:16384903, PubMed:16709197). Required for light-induced expression of LHCB3 and CHALCONE SYNTHASE (CHS) (PubMed:16384903). Negatively regulates CONSTANS (CO) and FLOWERING LOCUS T (FT) expression and photoperiodic flowering (PubMed:16709197).
  Evidence for the pathway: curator inference (PMID:15644464)
Member: Probable E3 ubiquitin-protein ligase RHA1A, gene RHA1A (At4g11370), UniProt Q9SUS4, EC 2.3.2.27
  S-ubiquitinyl-[E2 ubiquitin-conjugating enzyme]-L-cysteine + [acceptor protein]-L-lysine = [E2 ubiquitin-conjugating enzyme]-L-cysteine + N(6)-ubiquitinyl-[acceptor protein]-L-lysine.
  Evidence for the pathway: curator inference
Member: E3 ubiquitin-protein ligase RHA1B, gene RHA1B (At4g11360), UniProt Q9SUS5, EC 2.3.2.27
  S-ubiquitinyl-[E2 ubiquitin-conjugating enzyme]-L-cysteine + [acceptor protein]-L-lysine = [E2 ubiquitin-conjugating enzyme]-L-cysteine + N(6)-ubiquitinyl-[acceptor protein]-L-lysine.
  Function: Possesses E3 ubiquitin-protein ligase activity when associated with the E2 enzyme UBC8 in vitro.
Member: E3 ubiquitin-protein ligase RHA2A, gene RHA2A (At1g15100), UniProt Q9ZT50, EC 2.3.2.27
  S-ubiquitinyl-[E2 ubiquitin-conjugating enzyme]-L-cysteine + [acceptor protein]-L-lysine = [E2 ubiquitin-conjugating enzyme]-L-cysteine + N(6)-ubiquitinyl-[acceptor protein]-L-lysine.
  Location: Cytoplasm. Nucleus
Member: E3 ubiquitin-protein ligase RHA2B, gene RHA2B (At2g01150), UniProt Q9ZU51, EC 2.3.2.27
  S-ubiquitinyl-[E2 ubiquitin-conjugating enzyme]-L-cysteine + [acceptor protein]-L-lysine = [E2 ubiquitin-conjugating enzyme]-L-cysteine + N(6)-ubiquitinyl-[acceptor protein]-L-lysine.
  Location: Cytoplasm. Nucleus
Member: Probable E3 ubiquitin-protein ligase RHA4A, gene RHA4A (At4g24015), UniProt Q84TF5, EC 2.3.2.27
  S-ubiquitinyl-[E2 ubiquitin-conjugating enzyme]-L-cysteine + [acceptor protein]-L-lysine = [E2 ubiquitin-conjugating enzyme]-L-cysteine + N(6)-ubiquitinyl-[acceptor protein]-L-lysine.
  Function: Probable E3 ubiquitin-protein ligase that may possess E3 ubiquitin ligase activity in vitro.
  Evidence for the pathway: curator inference
Member: Probable E3 ubiquitin-protein ligase RHB1A, gene RHB1A (At4g00335), UniProt Q2HIJ8, EC 2.3.2.27
  S-ubiquitinyl-[E2 ubiquitin-conjugating enzyme]-L-cysteine + [acceptor protein]-L-lysine = [E2 ubiquitin-conjugating enzyme]-L-cysteine + N(6)-ubiquitinyl-[acceptor protein]-L-lysine.
  Evidence for the pathway: curator inference
Member: Probable E3 ubiquitin-protein ligase RHC1A, gene RHC1A (At2g40830), UniProt O22197, EC 2.3.2.27
  S-ubiquitinyl-[E2 ubiquitin-conjugating enzyme]-L-cysteine + [acceptor protein]-L-lysine = [E2 ubiquitin-conjugating enzyme]-L-cysteine + N(6)-ubiquitinyl-[acceptor protein]-L-lysine.
  Evidence for the pathway: curator inference
Member: Probable E3 ubiquitin-protein ligase RHC2A, gene RHC2A (At2g39720), UniProt O22283, EC 2.3.2.27
  S-ubiquitinyl-[E2 ubiquitin-conjugating enzyme]-L-cysteine + [acceptor protein]-L-lysine = [E2 ubiquitin-conjugating enzyme]-L-cysteine + N(6)-ubiquitinyl-[acceptor protein]-L-lysine.
  Evidence for the pathway: curator inference
Member: E3 ubiquitin-protein ligase RHF1A, gene RHF1A (At4g14220), UniProt Q4TU14, EC 2.3.2.27
  S-ubiquitinyl-[E2 ubiquitin-conjugating enzyme]-L-cysteine + [acceptor protein]-L-lysine = [E2 ubiquitin-conjugating enzyme]-L-cysteine + N(6)-ubiquitinyl-[acceptor protein]-L-lysine.
Member: E3 ubiquitin-protein ligase RHF2A, gene RHF2A (At5g22000), UniProt Q9ZT42, EC 2.3.2.27
  S-ubiquitinyl-[E2 ubiquitin-conjugating enzyme]-L-cysteine + [acceptor protein]-L-lysine = [E2 ubiquitin-conjugating enzyme]-L-cysteine + N(6)-ubiquitinyl-[acceptor protein]-L-lysine.
  Function: E3 ubiquitin-protein ligase involved in the positive regulation of the gametogenesis progression. Required for the degradation of KRP6, a cyclin-dependent kinase inhibitor which accumulates during meiosis and blocks the progression of subsequent mitoses during gametophytes development. Functions in association with RHF1A.
Member: Probable E3 ubiquitin-protein ligase RHG1A, gene RHG1A (At5g42940), UniProt Q9FMM4, EC 2.3.2.27
  S-ubiquitinyl-[E2 ubiquitin-conjugating enzyme]-L-cysteine + [acceptor protein]-L-lysine = [E2 ubiquitin-conjugating enzyme]-L-cysteine + N(6)-ubiquitinyl-[acceptor protein]-L-lysine.
  Function: Probable E3 ubiquitin-protein ligase that may possess E3 ubiquitin ligase activity in vitro.
  Evidence for the pathway: curator inference
Member: Probable E3 ubiquitin-protein ligase RHY1A, gene RHY1A (At1g49850), UniProt Q852U6, EC 2.3.2.27
  S-ubiquitinyl-[E2 ubiquitin-conjugating enzyme]-L-cysteine + [acceptor protein]-L-lysine = [E2 ubiquitin-conjugating enzyme]-L-cysteine + N(6)-ubiquitinyl-[acceptor protein]-L-lysine.
  Function: Probable E3 ubiquitin-protein ligase that may possess E3 ubiquitin ligase activity in vitro.
  Evidence for the pathway: curator inference
Member: E3 ubiquitin protein ligase RIE1, gene RIE1 (At2g01735), UniProt Q8GUU2, EC 2.3.2.27
  S-ubiquitinyl-[E2 ubiquitin-conjugating enzyme]-L-cysteine + [acceptor protein]-L-lysine = [E2 ubiquitin-conjugating enzyme]-L-cysteine + N(6)-ubiquitinyl-[acceptor protein]-L-lysine.
  Location: Membrane; Multi-pass membrane protein
  Function: Probable E3 ubiquitin-protein ligase required for embryo development.
Member: E3 ubiquitin protein ligase RIN2, gene RIN2 (At4g25230), UniProt Q8VYC8, EC 2.3.2.27
  S-ubiquitinyl-[E2 ubiquitin-conjugating enzyme]-L-cysteine + [acceptor protein]-L-lysine = [E2 ubiquitin-conjugating enzyme]-L-cysteine + N(6)-ubiquitinyl-[acceptor protein]-L-lysine.
  Location: Membrane; Multi-pass membrane protein
Member: E3 ubiquitin protein ligase RIN3, gene RIN3 (At5g51450), UniProt Q8W4Q5, EC 2.3.2.27
  S-ubiquitinyl-[E2 ubiquitin-conjugating enzyme]-L-cysteine + [acceptor protein]-L-lysine = [E2 ubiquitin-conjugating enzyme]-L-cysteine + N(6)-ubiquitinyl-[acceptor protein]-L-lysine.
  Location: Membrane; Multi-pass membrane protein
  Function: E3 ubiquitin protein ligase that acts as a positive regulator of RPM1- and RPS2-dependent hypersensitive response (HR), in association with RIN2. Probably not required for RPM1 degradation during HR.
Member: Putative E3 ubiquitin-protein ligase RING1a, gene RING1A (At5g44280), UniProt Q9FKW0, EC 2.3.2.27
  S-ubiquitinyl-[E2 ubiquitin-conjugating enzyme]-L-cysteine + [acceptor protein]-L-lysine = [E2 ubiquitin-conjugating enzyme]-L-cysteine + N(6)-ubiquitinyl-[acceptor protein]-L-lysine.
  Location: Nucleus
  Function: Putative E3 ubiquitin-protein ligase that mediates monoubiquitination of 'Lys-119' of histone H2A (H2AK119ub), thereby playing a central role in histone code and gene regulation.
  Function: As part of the PRC1-like complex, repress class I KNOX gene expression. PcG PRC1 complex maintains the transcriptionally repressive state of many genes, including Hox genes, throughout development. PcG PRC1 complex acts via chromatin remodeling and modification of histones, rendering chromatin heritably changed in its expressibility.
Member: Putative E3 ubiquitin-protein ligase RING1b, gene RING1B (At1g03770), UniProt Q0WX00, EC 2.3.2.27
  S-ubiquitinyl-[E2 ubiquitin-conjugating enzyme]-L-cysteine + [acceptor protein]-L-lysine = [E2 ubiquitin-conjugating enzyme]-L-cysteine + N(6)-ubiquitinyl-[acceptor protein]-L-lysine.
  Location: Nucleus
  Function: Putative E3 ubiquitin-protein ligase that mediates monoubiquitination of 'Lys-119' of histone H2A (H2AK119ub), thereby playing a central role in histone code and gene regulation.
  Function: As part of the PRC1-like complex, repress class I KNOX gene expression. PcG PRC1 complex maintains the transcriptionally repressive state of many genes, including Hox genes, throughout development. PcG PRC1 complex acts via chromatin remodeling and modification of histones, rendering chromatin heritably changed in its expressibility.
Member: E3 ubiquitin-protein ligase RMA1, gene RMA1 (At4g03510), UniProt O64425, EC 2.3.2.27
  S-ubiquitinyl-[E2 ubiquitin-conjugating enzyme]-L-cysteine + [acceptor protein]-L-lysine = [E2 ubiquitin-conjugating enzyme]-L-cysteine + N(6)-ubiquitinyl-[acceptor protein]-L-lysine.
  Location: Endoplasmic reticulum membrane; Single-pass type IV membrane protein
  Function: E3 ubiquitin-protein ligase that promotes the ubiquitination and proteasomal degradation of aquaporin PIP2-1. Forms a ubiquitin ligase complex in cooperation with the E2 enzymes UCB8/UCB10.
Member: E3 ubiquitin-protein ligase RMA2, gene RMA2 (At4g28270), UniProt P93030, EC 2.3.2.27
  S-ubiquitinyl-[E2 ubiquitin-conjugating enzyme]-L-cysteine + [acceptor protein]-L-lysine = [E2 ubiquitin-conjugating enzyme]-L-cysteine + N(6)-ubiquitinyl-[acceptor protein]-L-lysine.
  Location: Endoplasmic reticulum membrane; Single-pass type IV membrane protein
  Function: E3 ubiquitin-protein ligase that promotes the ubiquitination and proteasomal degradation of the auxin-binding protein ERABP1.
Member: E3 ubiquitin-protein ligase RMA3, gene RMA3 (At4g27470), UniProt Q8GUK7, EC 2.3.2.27
  S-ubiquitinyl-[E2 ubiquitin-conjugating enzyme]-L-cysteine + [acceptor protein]-L-lysine = [E2 ubiquitin-conjugating enzyme]-L-cysteine + N(6)-ubiquitinyl-[acceptor protein]-L-lysine.
  Location: Endoplasmic reticulum membrane; Single-pass type IV membrane protein
Member: Root phototropism protein 2, gene RPT2 (At2g30520/At2g30510), UniProt Q682S0
  Function: May act as a substrate-specific adapter of an E3 ubiquitin-protein ligase complex (CUL3-RBX1-BTB) which mediates the ubiquitination and subsequent proteasomal degradation of target proteins (By similarity). Signal transducer of the phototropic response and photo-induced movements. Necessary for root phototropism. Involved in hypocotyl phototropism under high rate but not under low rate light. Regulates stomata opening. Seems to be not involved in chloroplast accumulation and translocation.
Member: Root phototropism protein 3, gene RPT3 (At5g64330), UniProt Q9FMF5
  Location: Cell membrane; Peripheral membrane protein
  Function: May act as a substrate-specific adapter of an E3 ubiquitin-protein ligase complex (CUL3-RBX1-BTB) which mediates the ubiquitination and subsequent proteasomal degradation of target proteins (By similarity). Signal transducer of the phototropic response and photo-induced movements. Involved in the phot1 pathway under low blue light (LBL) fluence rate and in the phot2 pathway under higher fluence rate of blue light (HBL). Necessary for root and hypocotyl phototropisms, but not for the regulation of stomata opening. Not involved in chloroplast accumulation and translocation.
Member: E3 ubiquitin-protein ligase RSL1, gene RSL1 (At2g26130), UniProt F4ITM1, EC 2.3.2.31
  [E2 ubiquitin-conjugating enzyme]-S-ubiquitinyl-L-cysteine + [acceptor protein]-L-lysine = [E2 ubiquitin-conjugating enzyme]-L-cysteine + [acceptor protein]-N(6)-ubiquitinyl-L-lysine. PMID:24388521
  Cofactors: Zn(2+)
  Location: Cell membrane; Single-pass membrane protein. Vacuole membrane; Single-pass membrane protein
  Function: Acts as an E3 ubiquitin-protein ligase, or as part of E3 complex, which accepts ubiquitin from specific E2 ubiquitin-conjugating enzymes and then transfers it to substrates (PubMed:24388521). Negative regulator of the abscisic acid (ABA) signaling pathway which targets PYL4 and PYR1 ABA receptors in plasma membrane to promote their FREE1/FYVE1-dependent trafficking and degradation upon ubiquitynation; this process involves clathrin-mediated endocytosis and trafficking through the ESCRT pathway (PubMed:25330042, PubMed:27495812). Involved in the maintenance of seed longevity (PubMed:24388521). May enhance gibberellins responses (PubMed:24388521).
  Evidence for the pathway: curator inference
Member: E3 ubiquitin-protein ligase RZFP34, gene RZPF34 (At5g22920), UniProt Q9FFB6, EC 2.3.2.27
  S-ubiquitinyl-[E2 ubiquitin-conjugating enzyme]-L-cysteine + [acceptor protein]-L-lysine = [E2 ubiquitin-conjugating enzyme]-L-cysteine + N(6)-ubiquitinyl-[acceptor protein]-L-lysine. PMID:26508764
  Location: Nucleus. Cytoplasm. Endoplasmic reticulum
  Evidence for the pathway: curator inference
Member: BTB/POZ domain-containing protein SETH6, gene SETH6 (At2g47860), UniProt O82253
  Function: May act as a substrate-specific adapter of an E3 ubiquitin-protein ligase complex (CUL3-RBX1-BTB) which mediates the ubiquitination and subsequent proteasomal degradation of target proteins.
Member: E3 ubiquitin-protein ligase SGIP1, gene SGIP1 (At3g47020), UniProt Q9SD71, EC 2.3.2.27
  S-ubiquitinyl-[E2 ubiquitin-conjugating enzyme]-L-cysteine + [acceptor protein]-L-lysine = [E2 ubiquitin-conjugating enzyme]-L-cysteine + N(6)-ubiquitinyl-[acceptor protein]-L-lysine. PMID:30778176
  Location: Cytoplasmic granule
  Function: E3 ubiquitin-protein ligase which triggers the ubiquitination and subsequent degradation of SGS3 in response to heat (PubMed:30778176). Involved in the mechanisms necessary for quick response to heat and subsequent heritable transgenerational memory of heat acclimation (global warming) such as early flowering and attenuated immunity; this process includes epigenetic regulation as well as post-transcriptional gene silencing (PTGS) (PubMed:30778176). In response to heat, HSFA2 is activated and promotes the expression of REF6 which in turn derepresses HSFA2, thus establishing an inheritable feedback loop able to trigger SGIP1 and subsequent SGIP1-mediated SGS3 degradation; this prevents the biosynthesis of trans-acting siRNA (tasiRNA) and leads to the release of HTT5, which drives early flowering but attenuates immunity (PubMed:30778176).
  Evidence for the pathway: experimental (PMID:30778176)

Pathway: protein ubiquitination (protein modification) in Arabidopsis thaliana (Mouse-ear cress). (part 5 of 7)
